Mir497 (MGI:MGI:3629886)
GO-CAM causal activity model. Organism: Mus musculus.

Annotated activities:
- Mir497 acts causally upstream of or within sensory perception of sound [PMID 23646144]
- Mir497 acts causally upstream of or within response to oxygen levels [PMID 18723672]
- Mir497 acts causally upstream of or within response to bacterium [PMID 24205035]